sirusertib
Type: synthetic organic

Targets:
- protein kinase, membrane associated tyrosine/threonine 1 [PKMYT1] (inhibitor, inhibition; pIC50 7.0-7.7; human)
- WEE1 G2 checkpoint kinase [WEE1] (inhibitor, inhibition; pIC50 7.0-8.0; human)